Pathway: GMP biosynthesis via salvage pathway
Organism: Salmonella choleraesuis (strain SC-B67)

Class: Purine metabolism

Sub-pathway: GMP from guanine
Step 1 of 1: Xanthine-guanine phosphoribosyltransferase, gene gpt (SCH_0318), UniProt Q57ST7, EC 2.4.2.-, 2.4.2.22
  guanine + 5-phospho-alpha-D-ribose 1-diphosphate => GMP + diphosphate [RHEA:25424]
  xanthine + 5-phospho-alpha-D-ribose 1-diphosphate => XMP + diphosphate [RHEA:10800]
  hypoxanthine + 5-phospho-alpha-D-ribose 1-diphosphate => IMP + diphosphate [RHEA:17973]
  Cofactors: Mg(2+)
  Location: Cell inner membrane; Peripheral membrane protein
  Evidence for the pathway: by sequence model
